MNXR147671: D-ornithine 4,5-aminomutase

Reaction: D-ornithine = (2R,4S)-2,4-diaminopentanoate
Mass and charge balanced.
Compounds:
- D-ornithine (MNXM1148; chebi:57668), C5H13N2O2, charge 1, SMILES [NH3+]CCC[C@@H]([NH3+])C(=O)[O-]
- (2R,4S)-2,4-diaminopentanoate (MNXM728445; chebi:58697), C5H13N2O2, charge 1, SMILES C[C@H]([NH3+])C[C@@H]([NH3+])C(=O)[O-]
EC numbers: 5.4.3.5 (D-ornithine 4,5-aminomutase)

The same reaction in each source database:
- KEGG R02461 (D-ornithine 4,5-aminomutase): D-Ornithine <=> (2R,4S)-2,4-Diaminopentanoate
- MetaCyc ORNMUTST-RXN: D-ornithine <=> (2R,4S)-2, 4-diaminopentanoate
- Rhea 14893: D-ornithine = (2R,4S)-2,4-diaminopentanoate
- ModelSEED rxn01780 (D-Ornithine 4,5-aminomutase; D-alpha-ornithine 5,4-aminomutase; D-ornithine 4,5-aminomutase; D-ornithine aminomutase; R02461): D-Ornithine = 2,4-Diaminopentanoate
